LY 379268
Mus musculus, Comparative Toxicogenomics Database, MeSH C118218

Effects on cell and tissue processes:
- Curcumin inhibits the reaction [LY 379268 results in decreased behavioral response to formalin induced pain] (PMID 25406541)
- LY 379268 results in decreased behavioral response to formalin induced pain (PMID 25406541)
- Vorinostat promotes the reaction [LY 379268 results in decreased behavioral response to formalin induced pain] (PMID 25406541)
